Relations of Homo sapiens BRPF1 in Comparative Toxicogenomics Database, through Pathway Commons
Pathway Commons computed the links between genes from records about chemicals. Many just mean that two genes share a chemical or a treatment in the cited papers.

BRPF1 is affected by 2-methylcholine [PMID 21179406]; 2-palmitoylglycerol [PMID 37199045]; Arsenic Trioxide [PMID 29633893]; CGP 52608 [PMID 28238834]; FR900359 [PMID 37730182]; N(alpha)-methyl-L-tryptophan [PMID 31054353]; all-trans-retinoic acid [PMID 33167477]; amiodarone [PMID 19774075]; aristolochic acid A [PMID 33212167]; benzo[a]pyrene [PMID 27901495]; caffeine [PMID 35688186]; coumarin [PMID 35688186]; crocidolite asbestos [PMID 29523930]; cyclosporin A [PMID 25562108]; dicrotophos [PMID 28302478]; doxorubicin [PMID 29803840]; endosulfan [PMID 26615145]; methyl methanesulfonate [PMID 23649840]; perfluorohexanesulfonic acid [PMID 25812627]; perfluorononanoic acid [PMID 25812627]; perfluorooctane-1-sulfonic acid [PMID 25812627]; perfluorooctanoic acid [PMID 25812627]; ribonucleotide; sodium arsenite [PMID 30528433]; tamoxifen [PMID 15590111].
BRPF1 is in a complex with RORA.